RHEA:53368: tRNA-dihydrouridine(16/17) synthase [NAD(P)(+)]

Enzyme classification: EC 1.3.1.88, tRNA-dihydrouridine(16/17) synthase [NAD(P)(+)]
Equation: 5,6-dihydrouridine(17) in tRNA + NADP(+) = uridine(17) in tRNA + NADPH + H(+)
Participants:
- 5,6-dihydrouridine(17) in tRNA: GENERIC:13541; reactive part 5,6-dihydrouridine 5'-phosphate residue (CHEBI:74443, position 17)
- NADP(+) [NADP(3−)]: CHEBI:58349; formula C21H25N7O17P3, charge -3; SMILES NC(=O)c1ccc[n+]([C@@H]2O[C@H](COP(=O)([O-])OP(=O)([O-])OC[C@H]3O[C@@H](n4cnc5c(N)ncnc54)[C@H](OP(=O)([O-])[O-])[C@@H]3O)[C@@H](O)[C@H]2O)c1
- uridine(17) in tRNA: GENERIC:13542; reactive part UMP residue (CHEBI:65315)
- NADPH [NADPH(4−)]: CHEBI:57783; formula C21H26N7O17P3, charge -4; SMILES NC(=O)C1=CN([C@@H]2O[C@H](COP(=O)([O-])OP(=O)([O-])OC[C@H]3O[C@@H](n4cnc5c(N)ncnc54)[C@H](OP(=O)([O-])[O-])[C@@H]3O)[C@@H](O)[C@H]2O)C=CC1
- H(+) [hydron]: CHEBI:15378; formula H, charge 1; SMILES [H+]
Reaction SMILES (left to right): *O[C@H]1[C@@H](O)[C@H](N2CCC(=O)NC2=O)O[C@@H]1COP(*)(=O)[O-].NC(=O)C1=CC=C[N+]([C@@H]2O[C@H](COP(=O)([O-])OP(=O)([O-])OC[C@H]3O[C@@H](N4C=NC5=C4N=CN=C5N)[C@H](OP(=O)([O-])[O-])[C@@H]3O)[C@@H](O)[C@H]2O)=C1>>*O[C@H]1[C@@H](O)[C@H](N2C=CC(=O)NC2=O)O[C@@H]1COP(*)(=O)[O-].NC(=O)C1=CN([C@@H]2O[C@H](COP(=O)([O-])OP(=O)([O-])OC[C@H]3O[C@@H](N4C=NC5=C4N=CN=C5N)[C@H](OP(=O)([O-])[O-])[C@@H]3O)[C@@H](O)[C@H]2O)C=CC1.[H+]
Status: approved, chemically balanced.
Gene Ontology function: GO:0102263 tRNA-dihydrouridine17 synthase activity
Cross-references: MetaCyc RXN-12455
Specific form of: a 5,6-dihydrouridine in tRNA + NADP(+) = a uridine in tRNA + NADPH + H(+) (RHEA:23624)

Enzymes curated in Swiss-Prot (5 proteins, 5 organisms):
- Homo sapiens (Human): DUS1L, tRNA-dihydrouridine(16/17) synthase [NAD(P)(+)]-like (Q6P1R4; physiological direction right-to-left; experimental; PMID:39354220)
- Saccharomyces cerevisiae (strain ATCC 204508 / S288c) (Baker's yeast): DUS1, tRNA-dihydrouridine(16/17) synthase [NAD(P)(+)] (P53759; physiological direction right-to-left; experimental; PMID:12003496)
- Mus musculus (Mouse): Dus1l, tRNA-dihydrouridine(16/17) synthase [NAD(P)(+)]-like (Q8C2P3; physiological direction right-to-left; by similarity)
- Rattus norvegicus (Rat): Dus1l, tRNA-dihydrouridine(16/17) synthase [NAD(P)(+)]-like (Q8K582; physiological direction right-to-left; by similarity)
- Schizosaccharomyces pombe (strain 972 / ATCC 24843) (Fission yeast): dus1, tRNA-dihydrouridine(16/17) synthase [NAD(P)(+)] (Q9HGN6; physiological direction right-to-left; by similarity)

Literature: PMID:12003496, PMID:14970222
